bis(1,3-dichloropropyl)phosphate
Homo sapiens, Comparative Toxicogenomics Database, MeSH C588130

Interactions in context:
- [Flame Retardants results in increased abundance of bis(1,3-dichloropropyl)phosphate] which affects the expression of ITGA1 protein (PMID 33677611)

Effects on cell and tissue processes:
- [Flame Retardants results in increased abundance of bis(1,3-dichloropropyl)phosphate] which affects embryonic placenta morphogenesis, in Placenta (PMID 33677611)
- [Flame Retardants results in increased abundance of bis(1,3-dichloropropyl)phosphate] which affects regulation of telomere maintenance, in Blood Cells, Telomere (PMID 34454526)
